# DRD2
Type: protein
Organism: Homo sapiens
Identifier: P14416
Protein name: Dopamine receptor D2

Targets:
DRD2 up-regulates the activity of GNAI1 by binding. PMID 31160049, PMID 35302493, PMID 31142646
DRD2 up-regulates the activity of GNAI2 by binding. PMID 35302493
DRD2 up-regulates the activity of GNAI3 by binding. PMID 31160049
DRD2 up-regulates the activity of GNAO1 by binding. PMID 35302493, PMID 37742189, PMID 31160049
DRD2 up-regulates the activity of GNAZ by binding. PMID 31160049, PMID 35302493
DRD2 up-regulates the activity of GNB5 by binding. PMID 21303898